NdvB (ndvB, PA1163); also called ndvB

Organism: Pseudomonas aeruginosa PAO1
Location: Cytoplasmic Membrane
General function: carbohydrate metabolic process
Specific function: hydrolase activity, hydrolyzing O-glycosyl compounds, transferase activity, transferring glycosyl groups

Gene Ontology
Function: hydrolase activity, hydrolyzing O-glycosyl compounds; transferase activity, transferring glycosyl groups
Process: carbohydrate metabolic process